Haecon_GEMv05: Pentose Phosphate Pathway
Organism: Haemonchus contortus
1 reaction and 2 genes.

reaction | equation | compartment | EC | gene rule | PMID
MAR20070 | H2O + sedoheptulose-1,7-bisphosphate -> Pi + sedoheptulose-7-phosphate | cytosol | 3.1.3.11 | V3C99_017303 or V3C99_017304 | 6998788

Genes: V3C99_017303, V3C99_017304